Relations of Homo sapiens (2S,3S)-3-hydroxy-2-methylbutanoyl-CoA(4-) in Recon X, through Pathway Commons
These relations were computed from reaction records, so a cited paper may support only one of the underlying steps.

(2S,3S)-3-hydroxy-2-methylbutanoyl-CoA(4-) is produced from 2-methylacetoacetyl-CoA(4-) [PMID 12872843]; 2-methylcrotonoyl-CoA(4-) [PMID 9073515].
(2S,3S)-3-hydroxy-2-methylbutanoyl-CoA(4-) is used to produce 2-methylacetoacetyl-CoA(4-) [PMID 12872843]; 2-methylcrotonoyl-CoA(4-) [PMID 9073515].